A human disease entry

[Genes]
  (HSCR1) RET (ret proto-oncogene)
  (HSCR2) EDNRB (endothelin receptor type B)
  (HSCR3) GDNF (glial cell derived neurotrophic factor)
  (HSCR4) EDN3 (endothelin 3)
  (HCAD) ECE1 (endothelin converting enzyme 1)

[Pathways]
  MAPK signaling pathway (hsa04010)

[Networks]
  Hormone/cytokine signaling (nt06325)
  MAPK signaling (nt06526)

This disease is Hirschsprung disease.
KEGG disease H00910
Category: Congenital malformation

Hirschsprung disease (HSCR) is a relatively common cause of intestinal obstruction in the newborn. It is characterized by absence of ganglion cells in the distal bowel and extending proximally for varying distances. Recently, several genes have been identified to be associated with HSCR. The functions of the gene products include transcription factors regulating gene expression in neural crest cells and in participants in signaling pathways between intestinal mesenchymal cells and neural crest cells.

[Subgroups]
  Hirschsprung disease, cardiac defects, and autonomic dysfunction (HCAD)

[Classification]
  Human diseases in ICD-11 classification > 20 Developmental anomalies > Structural developmental anomalies primarily affecting one body system > Structural developmental anomalies of the digestive tract > LB16  Structural developmental anomalies of large intestine
  Pathway-based classification of diseases > Signal transduction > nt06526  MAPK signaling
  Pathway-based classification of diseases > Endocrine system > nt06325  Hormone/cytokine signaling

[Comment]
  Following syndromes are Hirschsprung-like phenotypes.
  Bardet-Biedl syndrome [DS:H00418]
  Shprintzen-Goldberg syndrome [DS:H00659]
  Waardenburg syndrome [DS:H00759]
  Mowat-Wilson syndrome [DS:H00908]

[Cross-references]
  ICD-11: LB16.1
  MeSH: D006627
  OMIM: 142623 600155 613711 613712 613870

[References]
  Mundt E and Bates MD. Genetics of Hirschsprung disease and anorectal malformations. Semin Pediatr Surg 19:107-17 (2010) doi:10.1053/j.sempedsurg.2009.11.015
  Puri P and Shinkai T. Pathogenesis of Hirschsprung's disease and its variants: recent progress. Semin Pediatr Surg 13:18-24 (2004) doi:10.1053/j.sempedsurg.2003.09.004
  Romeo G et al. Point mutations affecting the tyrosine kinase domain of the RET proto-oncogene in Hirschsprung's disease. Nature 367:377-8 (1994) PMID:8114938 [RET]
  Puffenberger EG et al. A missense mutation of the endothelin-B receptor gene in multigenic Hirschsprung's disease. Cell 79:1257-66 (1994) PMID:8001158 [EDNRB]
  Angrist M et al. Germline mutations in glial cell line-derived neurotrophic factor (GDNF) and RET in a Hirschsprung disease patient. Nat Genet 14:341-4 (1996) PMID:8896568 [GDNF]
  Bidaud C et al. Endothelin-3 gene mutations in isolated and syndromic Hirschsprung disease. Eur J Hum Genet 5:247-51 (1997) PMID:9359047 [EDN3]
  Hofstra RM et al. A loss-of-function mutation in the endothelin-converting enzyme 1 (ECE-1) associated with Hirschsprung disease, cardiac defects, and autonomic dysfunction. Am J Hum Genet 64:304-8 (1999) PMID:9915973 [ECE1]
